MNXR164535: reaction in the MetaNetX namespace

Reaction: vomilenine = 21-epi-vomilenine
Mass and charge balanced.

The same reaction in each source database:
- MetaCyc RXN-19992: 21-epi-vomilenine <=> vomilenine
